# mmu-let-7i-5p

Organism: Mus musculus
Source: miRTarBase
Content: experimentally tested microRNA to target interactions; genes are those of the organism named

Repressed targets with strong evidence (2):
- Col1a2 (collagen, type I, alpha 2): Immunohistochemistry, Luciferase reporter assay, Microarray, qRT-PCR (site 5'CCCAAACUUCCAAAGGUUUGAACUACCUCAA3'); PMID 26259595
- Il6 (interleukin 6): Immunohistochemistry, Luciferase reporter assay, Microarray, qRT-PCR (site 5'UUUCUUGGAAUGUAUAAGUUUACCUCAA3'); PMID 26259595

Weak evidence from HITS-CLIP, PMID 21258322 (9):
- Zfp444 (zinc finger protein 444)
- Tnfrsf26 (tumor necrosis factor receptor superfamily, member 26)
- Apc2 (APC regulator of WNT signaling pathway 2)
- Ifnar1 (interferon (alpha and beta) receptor 1)
- Armc2 (armadillo repeat containing 2)
- Atp2b2 (ATPase, Ca++ transporting, plasma membrane 2)
- Gnl3l (guanine nucleotide binding protein nucleolar 3 like)
- Cts8 (cathepsin 8)
- Nup214 (nucleoporin 214)

Weak evidence from HITS-CLIP, PMID 23142080 (1):
- Meis2 (Meis homeobox 2)

Weak evidence from HITS-CLIP, PMID 23597149 (3):
Nf2, Mup11, Mup17

Weak evidence from HITS-CLIP, PMID 25083871 (3):
Fbxl14, Lins1, Msi2
